Pathway: dTTP biosynthesis
Organism: Rhodopseudomonas palustris (strain HaA2)

Class: Pyrimidine metabolism

Member: Thymidylate synthase, gene thyA (RPB_2036), UniProt Q2IYG7, EC 2.1.1.45
  dUMP + (6R)-5,10-methylene-5,6,7,8-tetrahydrofolate = 7,8-dihydrofolate + dTMP [RHEA:12104]
  Location: Cytoplasm
  Function: Catalyzes the reductive methylation of 2'-deoxyuridine-5'-monophosphate (dUMP) to 2'-deoxythymidine-5'-monophosphate (dTMP) while utilizing 5,10-methylenetetrahydrofolate (mTHF) as the methyl donor and reductant in the reaction, yielding dihydrofolate (DHF) as a by-product. This enzymatic reaction provides an intracellular de novo source of dTMP, an essential precursor for DNA biosynthesis.
  Evidence for the pathway: by sequence model
